# Mtln (mitoregulin)

Organism: Mus musculus
Source: PhosphoSitePlus regulatory sites

Modified sites with a known effect (1):
- T49 phosphorylation: LQDKLATtQKKLDLA | function: molecular association, regulation; intracellular localization | protein binding: Jun (disrupted); NAT14 (disrupted) | PMID 36804379

Protein type: Membrane protein, integral
UniProt: Q8BT35
